Candidate Homo sapiens genes, from OCR of the figure and alias matching: AKT1, AKT2, AKT3, PIK3CA, PIK3CB, PIK3CD, PIK3CG, PIK3R3, PIK3R4, PIK3R5, PIK3R6, PIK3R1, PIK3R2, HMOX1, GABPA, NFE2L2, FOS, FOSB, JUN, JUNB, JUND, NFKB1

Caption: CO-mediated induction of HO-1. Low dose CO can activate all the transcriptional factors (TFs) that drive the expression of HO-1, via either direct or indirect activation of MKK3/p38 MAPKs and PI3K/AKT signaling.
Paper: Targeting the Heme Oxygenase 1/Carbon Monoxide Pathway to Resolve Lung Hyper-Inflammation and Restore a Regulated Immune Response in Cystic Fibrosis. Caterina Di Pietro, et al. Front Pharmacol. 2020;11:1059. PMC7372134, F4
Pathway figure: CO-mediated induction of HO-1
